Glycogen biosynthesis in Salmonella typhi

Class: Glycan biosynthesis

Member: Glycogen synthase, gene glgA (STY4275), UniProt Q8Z232, EC 2.4.1.21
  [(1->4)-alpha-D-glucosyl](n) + ADP-alpha-D-glucose = [(1->4)-alpha-D-glucosyl](n+1) + ADP + H(+) [RHEA:18189]
  Function: Synthesizes alpha-1,4-glucan chains using ADP-glucose.
  Evidence for the pathway: by sequence model
Member: 1,4-alpha-glucan branching enzyme GlgB, gene glgB (STY4272), UniProt Q8Z235, EC 2.4.1.18
  Transfers a segment of a (1->4)-alpha-D-glucan chain to a primary hydroxy group in a similar glucan chain.
  Function: Catalyzes the formation of the alpha-1,6-glucosidic linkages in glycogen by scission of a 1,4-alpha-linked oligosaccharide from growing alpha-1,4-glucan chains and the subsequent attachment of the oligosaccharide to the alpha-1,6 position.
  Evidence for the pathway: by sequence model
Member: Glucose-1-phosphate adenylyltransferase, gene glgC (STY4274), UniProt Q8Z233, EC 2.7.7.27
  alpha-D-glucose 1-phosphate + ATP + H(+) = ADP-alpha-D-glucose + diphosphate [RHEA:12120]
  Regulation: Allosterically activated by fructose-1,6-bisphosphate (F16BP) and inhibited by AMP.
  Evidence for the pathway: by sequence model
